PKF118-310
Mus musculus, Comparative Toxicogenomics Database, MeSH C548732

PKF118-310 results in decreased expression of mRNA:
- Axin2, Ccnd1 (PMID 22470504)
